Pathway figure: Immunotherapeutic Potential of T Memory Stem Cells
Paper: Immunotherapeutic Potential of T Memory Stem Cells. Yujie Li, et al. Front Oncol. 2021;11:723888. PMC8485052, F5

Caption: Target TSCM cells to treat human diseases. TSCM cells can exacerbate human disease. Left, treat TSCM-driven diseases, such as autoimmune diseases, HIV, etc., by blocking the production of TSCM. The expression of CCR5 promotes the infection of TSCM cells with HIV. Viral restriction factors and vaccines can target TSCM cells to treat HIV. Blocking the mTORC1 pathway promotes the self-renewal and differentiation of TSCM. Right, TSCM cells are expanded in vitro by adding cytokines, CAR modification, immune checkpoint blocking, and gene editing. Stars represent cells latently infected with HIV.
